Compound: Isoimperatorin
KEGG compound C16976

Properties:
* Formula: C16H14O4
* Exact mass: 270.0892
* Mol weight: 270.28

Cross-references:
* CAS: 482-45-1
* PubChem: 96023462
* ChEBI: 66071
* KNApSAcK: C00030532
* J-GLOBAL: J13.192J
